Organism: Homo sapiens
Cofactors: NADP, NAD
EC: 1.1.-.-

Function:
3-alpha-hydroxysteroid dehydrogenase that converts 3- alpha-tetrahydroprogesterone (allopregnanolone) to dihydroxyprogesterone and 3-alpha-androstanediol to dihydroxyprogesterone. May play a role in the biosynthesis of retinoic acid from retinaldehyde, but seems to have low activity with retinoids. Can utilize both NADH and NADPH

Reactions catalysed:
11-cis-Retinaldehyde => Retinal

Enzyme or complex: Dehydrogenase/reductase SDR family member 9 (DHRS9, UniProt Q9BPW9)